Copper
Hexaplex trunculus, Comparative Toxicogenomics Database, MeSH D003300

Copper results in decreased activity of protein:
- ACHE (PMID 16257038)

Copper results in increased activity of protein:
- CAT (PMID 16257038)
